Organism: Mycoplasmoides gallisepticum (strain R(low / passage 15 / clone 2)) (Mycoplasma gallisepticum)

Sub-pathway: acetyl-CoA from acetate
Step 1 of 2: Acetate kinase, gene ackA (MYCGA4870), UniProt Q7NAZ6, EC 2.7.2.1
  acetate + ATP = acetyl phosphate + ADP [RHEA:11352]
  Cofactors: Mg(2+), Mn(2+)
  Location: Cytoplasm
  Function: Catalyzes the formation of acetyl phosphate from acetate and ATP. Can also catalyze the reverse reaction.
  Evidence for the pathway: by sequence model

Pathway: acetyl-CoA biosynthesis (metabolic intermediate biosynthesis) in Mycoplasmoides gallisepticum (strain R(low / passage 15 / clone 2)) (Mycoplasma gallisepticum).
